Transcription factor: Gabpb1 (GA repeat binding protein, beta 1)
Species: Mus musculus
Database: TRRUST v2
Content: regulatory links found by sentence-based text mining and checked by hand

Activated targets (1):
- Sod3 (superoxide dismutase 3, extracellular): PMID 12374566
